Reaction: H2O + (R)-S-Lactoylglutathione <-> Reduced glutathione + D-Lactate (SABIO-RK)

Arabidopsis thaliana: hydroxyacylglutathione hydrolase (EC 3.1.2.6).
  H2O + (R)-S-Lactoylglutathione => Reduced glutathione + D-Lactate; recombinant; pH 7.2, 25 °C; Km((R)-S-Lactoylglutathione) 0.00022 ± 6e-05 M, kcat/Km((R)-S-Lactoylglutathione) 1.9e+06 M^-1 s^-1, kcat 408 ± 103 s^-1
  H2O + (R)-S-Lactoylglutathione => Reduced glutathione + D-Lactate; recombinant; pH 7.2, 25 °C; Km((R)-S-Lactoylglutathione) 0.00022 ± 0.00011 M, kcat 359 ± 109 s^-1, kcat/Km((R)-S-Lactoylglutathione) 1.6e+06 M^-1 s^-1
  H2O + (R)-S-Lactoylglutathione => D-Lactate + Reduced glutathione; recombinant; pH 7.2, 25 °C; Km((R)-S-Lactoylglutathione) 0.000115 ± 2.5e-05 M, kcat/Km((R)-S-Lactoylglutathione) 1.5e+06 M^-1 s^-1, kcat 168 ± 39 s^-1
  H2O + (R)-S-Lactoylglutathione => Reduced glutathione + D-Lactate; rate law Competitive product inhibition; recombinant; pH 7.2, 37 °C; concentration(D-Lactate) 0.103 to 0.41 M, Ki(D-Lactate) 0.122 M
  H2O + (R)-S-Lactoylglutathione => Reduced glutathione + D-Lactate; rate law Mixed product inhibition; recombinant; pH 7.2, 37 °C; Ki(Reduced glutathione) 0.0004 M, concentration(Reduced glutathione) 0.0008 to 0.0067 M
  (R)-S-Lactoylglutathione + H2O => D-Lactate + Reduced glutathione; rate law Michaelis-Menten; recombinant; pH 7.2, 37 °C; Km((R)-S-Lactoylglutathione) 6.3e-05 ± 1e-05 M, concentration((R)-S-Lactoylglutathione) 1.5e-05 to 0.0006 M, kcat 3930 ± 138 s^-1
  (R)-S-Lactoylglutathione + H2O => D-Lactate + Reduced glutathione; recombinant; pH 7.2, 20 °C; Km((R)-S-Lactoylglutathione) 0.00066 ± 0.0001 M, concentration((R)-S-Lactoylglutathione) 1.5e-05 to 0.0006 M, kcat 484 ± 92 s^-1
  H2O + (R)-S-Lactoylglutathione => D-Lactate + Reduced glutathione; rate law Michaelis-Menten; recombinant; pH 7.2, 25 °C; kcat 470 ± 22 s^-1, kcat/Km((R)-S-Lactoylglutathione) 2.2e+06 M^-1 s^-1, Km((R)-S-Lactoylglutathione) 0.000209 ± 2.4e-05 M
  (R)-S-Lactoylglutathione + H2O => Reduced glutathione + D-Lactate; rate law Michaelis-Menten; recombinant; pH 7.2, 25 °C; kcat 136 ± 21 s^-1, concentration(Fe2+) 0.00025 M, kcat/Km((R)-S-Lactoylglutathione) 2.2e+05 M^-1 s^-1, Km((R)-S-Lactoylglutathione) 0.0006 ± 7.7e-05 M
  H2O + (R)-S-Lactoylglutathione => Reduced glutathione + D-Lactate; rate law Michaelis-Menten; recombinant; pH 7.2, 25 °C; concentration(Zn2+) 0.00025 M, Km((R)-S-Lactoylglutathione) 0.000139 ± 1.6e-05 M, kcat/Km((R)-S-Lactoylglutathione) 1.7e+06 M^-1 s^-1, kcat 240 ± 140 s^-1
Arabidopsis thaliana: hydroxyacylglutathione hydrolase (EC 3.1.2.6). Source: Structural studies on a mitochondrial glyoxalase II (PMID 16227621).
  H2O + (R)-S-Lactoylglutathione => Reduced glutathione + D-Lactate; recombinant; pH 7.2, 25 °C; kcat 129 ± 10 s^-1, concentration(unknown compound) 1e-05 M, Km((R)-S-Lactoylglutathione) 0.000391 ± 4.8e-05 M, concentration((R)-S-Lactoylglutathione) 3e-05 to 0.0006 M
Arabidopsis thaliana: hydroxyacylglutathione hydrolase (EC 3.1.2.6), GLX2-2 (O24496). Source: Molecular cloning and characterization of the thiolesterase glyoxalase II from Arabidopsis thaliana (PMID 9065762).
  (R)-S-Lactoylglutathione + H2O => D-Lactate + Reduced glutathione; tissue leaf; rate law Michaelis-Menten; recombinant; pH 7.1, 37 °C; kcat/Km((R)-S-Lactoylglutathione) 4.7e+06 M^-1 s^-1, Km((R)-S-Lactoylglutathione) 9.8e-05 ± 7e-06 M, concentration(unknown compound) 5e-06 mg/ml, kcat 466 ± 9 s^-1, concentration((R)-S-Lactoylglutathione) 1e-05 to 0.002 M
Aves: hydroxyacylglutathione hydrolase (EC 3.1.2.6). Source: Diffusion-dependent kinetic properties of glyoxalase I and estimates of the steady-state concentrations of glyoxalase-pathway intermediates in glycolyzing erythrocytes (PMID 9108256).
  (R)-S-Lactoylglutathione + H2O => D-Lactate + Reduced glutathione; tissue erythrocyte; recombinant; pH 7.4, 25 °C; concentration((R)-S-Lactoylglutathione) 3e-05 to 0.0005 M, Km((R)-S-Lactoylglutathione) 7e-05 ± 1e-05 M
Bos taurus: hydroxyacylglutathione hydrolase (EC 3.1.2.6). Source: Specific interaction of cytosolic and mitochondrial glyoxalase II with acidic phospholipids in form of liposomes results in the inhibition of the cytosolic enzyme only (PMID 10944391).
  (R)-S-Lactoylglutathione + H2O => D-Lactate + Reduced glutathione; tissue liver; rate law Michaelis-Menten; pH 7.2, 25 °C; Km((R)-S-Lactoylglutathione) 0.000152 M, concentration(unknown compound) 9e-09 to 1.3e-08 M, concentration((R)-S-Lactoylglutathione) 3e-05 to 0.0008 M, Vmax 0.00415 mol s^-1 g^-1
  H2O + (R)-S-Lactoylglutathione => D-Lactate + Reduced glutathione; tissue liver; pH 7.2, 25 °C; Vmax 0.003983 mol s^-1 g^-1, Km((R)-S-Lactoylglutathione) 0.000162 M, concentration((R)-S-Lactoylglutathione) 3e-05 to 0.0008 M, concentration(Dioleoyl phosphatidic acid) 5.6e-07 M, concentration(unknown compound) 9e-09 to 1.3e-08 M
  H2O + (R)-S-Lactoylglutathione => D-Lactate + Reduced glutathione; tissue liver; pH 7.2, 25 °C; Vmax 0.005683 mol s^-1 g^-1, concentration(unknown compound) 9e-09 to 1.3e-08 M, concentration(Dipalmitoyl phosphatidylserine) 2.46e-06 M, Km((R)-S-Lactoylglutathione) 0.000283 M, concentration((R)-S-Lactoylglutathione) 3e-05 to 0.0008 M
  H2O + (R)-S-Lactoylglutathione => D-Lactate + Reduced glutathione; tissue liver; pH 7.2, 25 °C; Km((R)-S-Lactoylglutathione) 0.000255 M, concentration(unknown compound) 9e-09 to 1.3e-08 M, concentration((R)-S-Lactoylglutathione) 3e-05 to 0.0008 M, Vmax 0.005683 mol s^-1 g^-1, concentration(Phosphatidylserine) 4.2e-05 M
  H2O + (R)-S-Lactoylglutathione => Reduced glutathione + D-Lactate; tissue liver; pH 7.2, 25 °C; concentration(Cardiolipin) 4.8e-06 M, Km((R)-S-Lactoylglutathione) 0.000191 M, Vmax 0.004667 mol s^-1 g^-1, concentration(unknown compound) 9e-09 to 1.3e-08 M, concentration((R)-S-Lactoylglutathione) 3e-05 to 0.0008 M
Bos taurus: hydroxyacylglutathione hydrolase (EC 3.1.2.6). Source: Isolation of glyoxalase II from bovine liver mitochondria (PMID 2328024).
  H2O + (R)-S-Lactoylglutathione => D-Lactate + Reduced glutathione; tissue liver; rate law Michaelis-Menten; 20 °C; Km((R)-S-Lactoylglutathione) 0.00029 M, Vmax 0.002333 mol s^-1 g^-1, concentration((R)-S-Lactoylglutathione) 5e-05 to 0.0004 M
Brassica juncea: hydroxyacylglutathione hydrolase (EC 3.1.2.6).
  H2O + (R)-S-Lactoylglutathione => Reduced glutathione + D-Lactate; rate law Michaelis-Menten; recombinant; pH 7; concentration((R)-S-Lactoylglutathione) 3e-05 to 0.00036 M, Vmax 0.0003333 mol s^-1 g^-1, Km((R)-S-Lactoylglutathione) 0.00012 M
Candida albicans: hydroxyacylglutathione hydrolase (EC 3.1.2.6).
  (R)-S-Lactoylglutathione + H2O => Reduced glutathione + D-Lactate; recombinant; pH 7.2, 25 °C; Km((R)-S-Lactoylglutathione) 0.000177 M, kcat/Km((R)-S-Lactoylglutathione) 8e+05 M^-1 s^-1, concentration((R)-S-Lactoylglutathione) 5e-05 to 0.0016 M, kcat 142 s^-1
  H2O + (R)-S-Lactoylglutathione => D-Lactate + Reduced glutathione; rate law Competitive inhibition; recombinant; pH 7.2, 25 °C; concentration((R)-S-Lactoylglutathione) 5e-05 to 0.0016 M, Ki(S-(p-Chlorophenacyl)glutathione) 0.003 M, concentration(S-(p-Chlorophenacyl)glutathione) 5e-05 to 0.002 M
Candida albicans: hydroxyacylglutathione hydrolase (EC 3.1.2.6). Source: Presence of a plant-like glyoxalase II in Candida albicans (PMID 2222487).
  (R)-S-Lactoylglutathione + H2O => D-Lactate + Reduced glutathione; inhibited by S-Carbobenzoxyglutathione; rate law Competitive inhibition; recombinant; pH 7.2, 25 °C; Ki(S-Carbobenzoxyglutathione) 4.8e-05 M, concentration(S-Carbobenzoxyglutathione) 5e-05 to 0.002 M, concentration((R)-S-Lactoylglutathione) 5e-05 to 0.0016 M
Escherichia coli: hydroxyacylglutathione hydrolase (EC 3.1.2.6), gloB (P0AC84). Source: Escherichia coli glyoxalase II is a binuclear zinc-dependent metalloenzyme (PMID 17196158).
  H2O + (R)-S-Lactoylglutathione => Reduced glutathione + D-Lactate; recombinant; pH 7.1, 25 °C; kcat/Km((R)-S-Lactoylglutathione) 4.7e+05 M^-1 s^-1, Vmax 0.001867 ± 0.0004 mol s^-1 g^-1, Km((R)-S-Lactoylglutathione) 0.000184 ± 2.2e-05 M, concentration(unknown compound) 0.002 mg/ml, kcat 53 s^-1, concentration((R)-S-Lactoylglutathione) 5e-05 to 0.0005 M
Homo sapiens: hydroxyacylglutathione hydrolase (EC 3.1.2.6).
  H2O + (R)-S-Lactoylglutathione => Reduced glutathione + D-Lactate; rate law Noncompetitive inhibition; recombinant; pH 7.2, 25 °C; concentration(Cardiolipin) 4.8e-06 M, concentration((R)-S-Lactoylglutathione) 3e-05 to 0.0008 M, Km((R)-S-Lactoylglutathione) 0.000169 M, concentration(unknown compound) 9e-09 to 1.3e-08 M, Vmax 0.002917 mol s^-1 g^-1, Ki(Cardiolipin) 6e-06 M
  H2O + (R)-S-Lactoylglutathione => D-Lactate + Reduced glutathione; recombinant; 37 °C; concentration((R)-S-Lactoylglutathione) 2e-05 to 0.0018 M, Km((R)-S-Lactoylglutathione) 0.000208 M
  (R)-S-Lactoylglutathione + H2O => D-Lactate + Reduced glutathione; rate law Michaelis-Menten; recombinant; pH 7.2, 25 °C; kcat 46.37 s^-1, concentration((R)-S-Lactoylglutathione) 5e-05 to 0.0005 M, kcat/Km((R)-S-Lactoylglutathione) 1.9e+05 M^-1 s^-1, Vmax 0.0016 katal g^-1, Km((R)-S-Lactoylglutathione) 0.000248 ± 2.5e-05 M
  (R)-S-Lactoylglutathione + H2O => D-Lactate + Reduced glutathione; rate law Inhibition; recombinant; pH 7.2, 25 °C; IC50(S-(N-hydroxy-N-phenylcarbamoyl)glutathione) 1e-05 M, concentration((R)-S-Lactoylglutathione) 5e-05 to 0.0005 M, Ki(S-(N-hydroxy-N-phenylcarbamoyl)glutathione) 8e-06 M
  (R)-S-Lactoylglutathione + H2O => Reduced glutathione + D-Lactate; rate law Inhibition; recombinant; pH 7.2, 25 °C; concentration((R)-S-Lactoylglutathione) 5e-05 to 0.0005 M, Ki(S-(N-hydroxy-N-bromophenylcarbamoyl)glutathione) 7e-07 to 1e-06 M, IC50(S-(N-hydroxy-N-bromophenylcarbamoyl)glutathione) 8.5e-07 M
Homo sapiens: hydroxyacylglutathione hydrolase (EC 3.1.2.6), HAGH (Q16775). Source: Specific interaction of cytosolic and mitochondrial glyoxalase II with acidic phospholipids in form of liposomes results in the inhibition of the cytosolic enzyme only (PMID 10944391).
  H2O + (R)-S-Lactoylglutathione => D-Lactate + Reduced glutathione; tissue liver; rate law Michaelis-Menten; recombinant; pH 7.2, 25 °C; concentration((R)-S-Lactoylglutathione) 3e-05 to 0.0008 M, Vmax 0.005 mol s^-1 g^-1, Km((R)-S-Lactoylglutathione) 0.000201 M, concentration(unknown compound) 9e-09 to 1.3e-08 M
  (R)-S-Lactoylglutathione + H2O => D-Lactate + Reduced glutathione; tissue liver; inhibited by Dioleoyl phosphatidic acid; rate law Noncompetitive inhibition; recombinant; pH 7.2, 25 °C; Vmax 0.001267 mol s^-1 g^-1, Km((R)-S-Lactoylglutathione) 0.000152 M, Ki(Dioleoyl phosphatidic acid) 2e-07 M, concentration((R)-S-Lactoylglutathione) 3e-05 to 0.0008 M, concentration(unknown compound) 9e-09 to 1.3e-08 M, concentration(Dioleoyl phosphatidic acid) 5.6e-07 M
  H2O + (R)-S-Lactoylglutathione => Reduced glutathione + D-Lactate; tissue liver; inhibited by Dipalmitoyl phosphatidylserine; rate law Noncompetitive inhibition; recombinant; pH 7.2, 25 °C; concentration((R)-S-Lactoylglutathione) 3e-05 to 0.0008 M, concentration(unknown compound) 9e-09 to 1.3e-08 M, Vmax 0.002483 mol s^-1 g^-1, concentration(Dipalmitoyl phosphatidylserine) 2.46e-06 M, Km((R)-S-Lactoylglutathione) 0.000191 M, Ki(Dipalmitoyl phosphatidylserine) 2.2e-06 M
  H2O + (R)-S-Lactoylglutathione => Reduced glutathione + D-Lactate; tissue liver; inhibited by Phosphatidylserine; rate law Noncompetitive inhibition; recombinant; pH 7.2, 25 °C; concentration(unknown compound) 9e-09 to 1.3e-08 M, Ki(Phosphatidylserine) 5.5e-05 M, Vmax 0.002867 mol s^-1 g^-1, concentration((R)-S-Lactoylglutathione) 3e-05 to 0.0008 M, Km((R)-S-Lactoylglutathione) 0.000204 M, concentration(Phosphatidylserine) 4.2e-05 M
Homo sapiens: hydroxyacylglutathione hydrolase (EC 3.1.2.6), HAGH (Q16775). Source: The active-site residue tyr-175 in human glyoxalase II contributes to binding of  glutathione derivatives (PMID 11018726).
  (R)-S-Lactoylglutathione + H2O => D-Lactate + Reduced glutathione; inhibited by S-N-hydroxy-N-bromophenylcarbamoyl glutathione
  values for mutant Y175F, pH 7.1, 37.0 °C: Km((R)-S-Lactoylglutathione) 0.0016 M, kcat((R)-S-Lactoylglutathione) 510 s^-1, kcat/Km((R)-S-Lactoylglutathione) 3.4e+05 M^-1 s^-1
Homo sapiens: hydroxyacylglutathione hydrolase (EC 3.1.2.6), HAGH (Q16775). Source: Characterization of the glyoxalases of the malarial parasite Plasmodium falciparum and comparison with their human counterparts (PMID 15843146).
  (R)-S-Lactoylglutathione + H2O => D-Lactate + Reduced glutathione; inhibited by S-(N-hydroxy-N-clorophenylcarbamoyl)glutathione; rate law Inhibition; recombinant; pH 7.2, 25 °C; concentration((R)-S-Lactoylglutathione) 5e-05 to 0.0005 M, Ki(S-(N-hydroxy-N-clorophenylcarbamoyl)glutathione) 7e-07 M, IC50(S-(N-hydroxy-N-clorophenylcarbamoyl)glutathione) 1e-06 M
Homo sapiens: hydroxyacylglutathione hydrolase (EC 3.1.2.6), HAGH (Q16775). Source: Purification and characterisation of glyoxalase II from human red blood cells (PMID 8504817).
  H2O + (R)-S-Lactoylglutathione => Reduced glutathione + D-Lactate; tissue erythrocyte; rate law Michaelis-Menten; pH 7.4, 37 °C; kcat 727 ± 16 s^-1, Km((R)-S-Lactoylglutathione) 0.000146 ± 9e-06 M, concentration((R)-S-Lactoylglutathione) 1e-05 to 0.0005 M, kcat/Km((R)-S-Lactoylglutathione) 5e+06 ± 3e+05 M^-1 s^-1, concentration(unknown compound) 6e-06 mg/ml
  (R)-S-Lactoylglutathione + H2O => D-Lactate + Reduced glutathione; tissue erythrocyte; inhibited by S-p-Nitronezoxycarbonylglutathione; rate law Competitive inhibition; pH 7.4, 37 °C; concentration(S-p-Nitronezoxycarbonylglutathione) 0 to 5e-06 M, concentration((R)-S-Lactoylglutathione) 2.5e-05 to 0.000333 M, Ki(S-p-Nitronezoxycarbonylglutathione) 1.2e-06 ± 2.1e-07 M, concentration(unknown compound) 6e-06 mg/ml
  (R)-S-Lactoylglutathione + H2O => Reduced glutathione + D-Lactate; tissue erythrocyte; inhibited by Hemithioacetal; rate law Competitive inhibition; pH 7.4, 37 °C; concentration(Hemithioacetal) 0 to 0.0008 M, concentration((R)-S-Lactoylglutathione) 3e-05 to 0.000333 M, Ki(Hemithioacetal) 0.000834 ± 9.8e-05 M, concentration(unknown compound) 6e-06 mg/ml
Homo sapiens: hydroxyacylglutathione hydrolase (EC 3.1.2.6), HAGH (Q16775). Source: Molecular cloning, heterologous expression, and characterization of human glyoxalase II (PMID 8550579).
  H2O + (R)-S-Lactoylglutathione => Reduced glutathione + D-Lactate; tissue liver; recombinant; pH 7.2, 37 °C; kcat/Km((R)-S-Lactoylglutathione) 4.17e+06 M^-1 s^-1, kcat 780 s^-1, Km((R)-S-Lactoylglutathione) 0.000187 M, concentration(unknown compound) 7.4e-06 to 0.00015 mg/ml, concentration((R)-S-Lactoylglutathione) 1.74e-05 to 0.00184 M
  (R)-S-Lactoylglutathione + H2O => Reduced glutathione + D-Lactate; tissue erythrocyte; pH 7.2, 37 °C; kcat 755 s^-1, concentration(unknown compound) 7.4e-06 to 0.00015 mg/ml, concentration((R)-S-Lactoylglutathione) 1.74e-05 to 0.00184 M, Km((R)-S-Lactoylglutathione) 0.000172 M, kcat/Km((R)-S-Lactoylglutathione) 4.39e+06 M^-1 s^-1
Mammalia: hydroxyacylglutathione hydrolase (EC 3.1.2.6). Source: Diffusion-dependent kinetic properties of glyoxalase I and estimates of the steady-state concentrations of glyoxalase-pathway intermediates in glycolyzing erythrocytes (PMID 9108256).
  H2O + (R)-S-Lactoylglutathione => D-Lactate + Reduced glutathione; tissue erythrocyte; recombinant; pH 7.4, 25 °C; concentration((R)-S-Lactoylglutathione) 3e-05 to 0.0005 M, Km((R)-S-Lactoylglutathione) 9e-05 ± 2e-05 M
Mus musculus: hydroxyacylglutathione hydrolase (EC 3.1.2.6).
  (R)-S-Lactoylglutathione + H2O => Reduced glutathione + D-Lactate; rate law Michaelis-Menten; pH 7, 25 °C; Vmax 0.01533 katal g^-1, concentration((R)-S-Lactoylglutathione) 0 to 0.0005 M, kcat 450 s^-1, Km((R)-S-Lactoylglutathione) 0.00027 M
  (R)-S-Lactoylglutathione + H2O => Reduced glutathione + D-Lactate; rate law Competitive inhibition; pH 7, 25 °C; Ki(hemimercaptal of methylglyoxal and glutathione) 0.0003 M, Km((R)-S-Lactoylglutathione) 0.00027 M, concentration(hemimercaptal of methylglyoxal and glutathione) 0 to 0.0005 M, kcat 450 s^-1, Vmax 0.01533 katal g^-1, concentration((R)-S-Lactoylglutathione) 0 to 0.0005 M
  (R)-S-Lactoylglutathione + H2O => D-Lactate + Reduced glutathione; recombinant; pH 7, 25 °C; concentration((R)-S-Lactoylglutathione) 0 to 0.0005 M, Km((R)-S-Lactoylglutathione) 0.00027 M, specific enz. activity 0.01533 katal g^-1
  (R)-S-Lactoylglutathione + H2O => Reduced glutathione + D-Lactate; rate law Competitive inhibition; recombinant; pH 7, 25 °C; concentration(hemimercaptal of methylglyoxal and glutathione) 0 to 0.0005 M, concentration((R)-S-Lactoylglutathione) 0 to 0.0005 M, Ki(hemimercaptal of methylglyoxal and glutathione) 0.0003 M
Pituophis catenifer: hydroxyacylglutathione hydrolase (EC 3.1.2.6). Source: Diffusion-dependent kinetic properties of glyoxalase I and estimates of the steady-state concentrations of glyoxalase-pathway intermediates in glycolyzing erythrocytes (PMID 9108256).
  H2O + (R)-S-Lactoylglutathione => Reduced glutathione + D-Lactate; tissue erythrocyte; recombinant; pH 7.4, 25 °C; concentration((R)-S-Lactoylglutathione) 3e-05 to 0.0005 M, Km((R)-S-Lactoylglutathione) 3e-05 M
Plasmodium falciparum: hydroxyacylglutathione hydrolase (EC 3.1.2.6).
  H2O + (R)-S-Lactoylglutathione => D-Lactate + Reduced glutathione; rate law Michaelis-Menten; recombinant; pH 7.2, 25 °C; kcat/Km((R)-S-Lactoylglutathione) 2.9e+05 M^-1 s^-1, kcat 64.33 s^-1, Vmax 0.00195 katal g^-1, concentration((R)-S-Lactoylglutathione) 5e-05 to 0.0005 M, Km((R)-S-Lactoylglutathione) 0.000225 ± 2.5e-05 M
  (R)-S-Lactoylglutathione + H2O => Reduced glutathione + D-Lactate; rate law Michaelis-Menten; recombinant; pH 7.2, 25 °C; kcat 119.6 s^-1, Km((R)-S-Lactoylglutathione) 0.0001 ± 1e-05 M, specific enz. activity 0.003767 katal g^-1, concentration((R)-S-Lactoylglutathione) 5e-05 to 0.0005 M, kcat/Km((R)-S-Lactoylglutathione) 1.19e+06 M^-1 s^-1
  H2O + (R)-S-Lactoylglutathione => Reduced glutathione + D-Lactate; recombinant; 37 °C; Km((R)-S-Lactoylglutathione) 0.00019 M, concentration((R)-S-Lactoylglutathione) 2e-05 to 0.0018 M
  H2O + (R)-S-Lactoylglutathione => Reduced glutathione + D-Lactate; rate law Inhibition; recombinant; pH 7.2, 25 °C; IC50(S-(N-hydroxy-N-chlorophenylcarbamoyl)glutathione) 3e-05 M, concentration((R)-S-Lactoylglutathione) 5e-05 to 0.0005 M, Ki(S-(N-hydroxy-N-chlorophenylcarbamoyl)glutathione) 5e-05 M
  (R)-S-Lactoylglutathione + H2O => D-Lactate + Reduced glutathione; rate law Inhibition; recombinant; pH 7.2, 25 °C; concentration((R)-S-Lactoylglutathione) 5e-05 to 0.0005 M, IC50(S-(N-hydroxy-N-bromophenylcarbamoyl)glutathione) 2e-05 M, Ki(S-(N-hydroxy-N-bromophenylcarbamoyl)glutathione) 3e-05 M
  (R)-S-Lactoylglutathione + H2O => Reduced glutathione + D-Lactate; rate law Inhibition; recombinant; pH 7.2, 25 °C; Ki(S-(N-hydroxy-N-phenylcarbamoyl)glutathione) 6e-06 M, IC50(S-(N-hydroxy-N-phenylcarbamoyl)glutathione) 6e-06 M, concentration((R)-S-Lactoylglutathione) 5e-05 to 0.0005 M
  H2O + (R)-S-Lactoylglutathione => D-Lactate + Reduced glutathione; rate law Inhibition; recombinant; pH 7.2, 25 °C; IC50(S-(N-hydroxy-N-chlorophenylcarbamoyl)glutathione) 2e-06 M, concentration((R)-S-Lactoylglutathione) 5e-05 to 0.0005 M, Ki(S-(N-hydroxy-N-chlorophenylcarbamoyl)glutathione) 7e-07 M
  (R)-S-Lactoylglutathione + H2O => D-Lactate + Reduced glutathione; rate law Inhibition; recombinant; pH 7.2, 25 °C; IC50(S-(N-hydroxy-N-bromophenylcarbamoyl)glutathione) 1.6e-06 M, concentration((R)-S-Lactoylglutathione) 5e-05 to 0.0005 M, Ki(S-(N-hydroxy-N-bromophenylcarbamoyl)glutathione) 5e-07 M
  H2O + (R)-S-Lactoylglutathione => Reduced glutathione + D-Lactate; rate law Inhibition; recombinant; pH 7.2, 25 °C; Ki(S-Propylglutathione) 0.0019 M, concentration((R)-S-Lactoylglutathione) 5e-05 to 0.0005 M
  (R)-S-Lactoylglutathione + H2O => D-Lactate + Reduced glutathione; rate law Inhibition; recombinant; pH 7.2, 25 °C; concentration((R)-S-Lactoylglutathione) 5e-05 to 0.0005 M, Ki(S-Hexylglutathione) 0.0015 M
  H2O + (R)-S-Lactoylglutathione => Reduced glutathione + D-Lactate; rate law Inhibition; recombinant; pH 7.2, 25 °C; concentration((R)-S-Lactoylglutathione) 5e-05 to 0.0005 M, Ki(S-(4-Azidophenacyl)glutathione) 0.0013 M
Rana catesbeiana: hydroxyacylglutathione hydrolase (EC 3.1.2.6). Source: Diffusion-dependent kinetic properties of glyoxalase I and estimates of the steady-state concentrations of glyoxalase-pathway intermediates in glycolyzing erythrocytes (PMID 9108256).
  (R)-S-Lactoylglutathione + H2O => Reduced glutathione + D-Lactate; tissue erythrocyte; recombinant; pH 7.4, 25 °C; concentration((R)-S-Lactoylglutathione) 3e-05 to 0.0005 M, Km((R)-S-Lactoylglutathione) 0.00015 M
Rattus norvegicus: hydroxyacylglutathione hydrolase (EC 3.1.2.6), Hagh (O35952). Source: Isolation of glyoxalase II from two different compartments of rat liver mitochondria. Kinetic and immunochemical characterization of the enzymes (PMID 2804125).
  (R)-S-Lactoylglutathione + H2O => Reduced glutathione + D-Lactate; tissue liver; rate law Michaelis-Menten; pH 7.2, 20 °C; Vmax 0.002817 katal g^-1, Km((R)-S-Lactoylglutathione) 0.000598 ± 0.000287 M, concentration((R)-S-Lactoylglutathione) 5e-05 to 0.0004 M
  H2O + (R)-S-Lactoylglutathione => D-Lactate + Reduced glutathione; tissue liver; rate law Michaelis-Menten; pH 7.2, 20 °C; Km((R)-S-Lactoylglutathione) 0.000384 ± 0.00023 M, Vmax 0.002817 katal g^-1, concentration((R)-S-Lactoylglutathione) 5e-05 to 0.0004 M
Rattus norvegicus: hydroxyacylglutathione hydrolase (EC 3.1.2.6), Hagh (O35952). Source: Demonstration of glyoxalase II in rat liver mitochondria. Partial purification and occurrence in multiple forms (PMID 3382669).
  (R)-S-Lactoylglutathione + H2O => Reduced glutathione + D-Lactate; tissue liver; rate law Michaelis-Menten; pH 7.2, 20 °C; concentration((R)-S-Lactoylglutathione) 5e-05 to 0.0004 M, Vmax 0.006267 mol s^-1 g^-1, Km((R)-S-Lactoylglutathione) 0.000433 M
  H2O + (R)-S-Lactoylglutathione => Reduced glutathione + D-Lactate; tissue liver; rate law Michaelis-Menten; pH 7.2, 20 °C; Vmax 0.009083 mol s^-1 g^-1, Km((R)-S-Lactoylglutathione) 0.000464 M, concentration((R)-S-Lactoylglutathione) 5e-05 to 0.0004 M
  (R)-S-Lactoylglutathione + H2O => Reduced glutathione + D-Lactate; tissue liver; rate law Michaelis-Menten; pH 7.2, 20 °C; concentration((R)-S-Lactoylglutathione) 5e-05 to 0.0004 M, Km((R)-S-Lactoylglutathione) 0.00044 M, Vmax 0.001867 mol s^-1 g^-1
Saccharomyces cerevisiae: hydroxyacylglutathione hydrolase (EC 3.1.2.6).
  H2O + (R)-S-Lactoylglutathione => D-Lactate + Reduced glutathione; rate law Michaelis-Menten; recombinant; pH 6.5, 30 °C; Km((R)-S-Lactoylglutathione) 0.00032 ± 0.00013 M, Vmax 1.717e-08 ± 1.667e-09 M s^-1, concentration((R)-S-Lactoylglutathione) 0.00015 to 0.003 M
  H2O + (R)-S-Lactoylglutathione => Reduced glutathione + D-Lactate; rate law Michaelis-Menten; recombinant; pH 6.5, 30 °C; concentration((R)-S-Lactoylglutathione) 7.5e-05 M, Km((R)-S-Lactoylglutathione) 9e-05 ± 5e-05 M, Vmax 3.033e-08 ± 1.167e-08 M s^-1
  H2O + (R)-S-Lactoylglutathione => Reduced glutathione + D-Lactate; rate law Michaelis-Menten; recombinant; pH 6.5, 30 °C; Vmax 1.22e-08 ± 5.017e-09 M s^-1, concentration((R)-S-Lactoylglutathione) 0.0003 M, Km((R)-S-Lactoylglutathione) 0.00044 ± 0.0006 M
  (R)-S-Lactoylglutathione + H2O => D-Lactate + Reduced glutathione; rate law Hyperbolic; recombinant; pH 6.5, 30 °C; concentration((R)-S-Lactoylglutathione) 7.5e-05 to 0.003 M, Km(D-Lactate) 10 M, Km((R)-S-Lactoylglutathione) 0.00049 ± 0.00039 M, Km(Reduced glutathione) 2.28e-05 M, Vmax 5.733e-08 ± 5.5e-09 M s^-1
Squalus acanthias: hydroxyacylglutathione hydrolase (EC 3.1.2.6). Source: Diffusion-dependent kinetic properties of glyoxalase I and estimates of the steady-state concentrations of glyoxalase-pathway intermediates in glycolyzing erythrocytes (PMID 9108256).
  H2O + (R)-S-Lactoylglutathione => Reduced glutathione + D-Lactate; tissue erythrocyte; recombinant; pH 7.4, 25 °C; Km((R)-S-Lactoylglutathione) 4e-05 M, concentration((R)-S-Lactoylglutathione) 3e-05 to 0.0005 M